CXCL6
Organism: Homo sapiens
Identifier: P80162
Protein name: C-X-C motif chemokine 6

Regulation collected from pathway and interaction resources:
AR (Androgen receptor) regulates transcription of CXCL6 [HTRIdb; PMID 20610535]
CTNNB1 (Catenin beta-1) induces transcription of CXCL6 [TFactS; PMID 16132617]
FLI1 (Friend leukemia integration 1 transcription factor) induces transcription of CXCL6 [CytReg; PMID 28507181]
HIF1A (Hypoxia-inducible factor 1-alpha) induces transcription of CXCL6 [CytReg; PMID 25323032]
PITX2 (Pituitary homeobox 2) induces transcription of CXCL6 [CytReg; PMID 27520585]
VDR (Vitamin D3 receptor) represses transcription of CXCL6 [CytReg; PMID 24250750]
Transcription factors without a cited paper, each regulates transcription of CXCL6: FOS [KEGG, PAZAR, DoRothEA confidence D]
Binding partners, no direction known: CEBPB [KEGG]; MMP9 [HINT, InnateDB; PMID 12950257, 18660381]; NFKB1 [KEGG]

Intercellular roles and location: ecm, extracellular, ligand, secreted